Pathway: pentose phosphate pathway
Organism: Salmonella gallinarum (strain 287/91 / NCTC 13346)

Class: Carbohydrate degradation

Sub-pathway: D-ribose 5-phosphate from D-ribulose 5-phosphate (non-oxidative stage)
Step 1 of 1: Ribose-5-phosphate isomerase A, gene rpiA (SG2958), UniProt B5RE24, EC 5.3.1.6
  aldehydo-D-ribose 5-phosphate = D-ribulose 5-phosphate [RHEA:14657]
  Evidence for the pathway: by sequence model

Sub-pathway: D-ribulose 5-phosphate from D-glucose 6-phosphate (oxidative stage)
Step 2 of 3: 6-phosphogluconolactonase, gene pgl (SG0763), UniProt B5R752, EC 3.1.1.31
  6-phospho-D-glucono-1,5-lactone + H2O = 6-phospho-D-gluconate + H(+) [RHEA:12556]
  Function: Catalyzes the hydrolysis of 6-phosphogluconolactone to 6-phosphogluconate.
  Evidence for the pathway: by sequence model
